SNF2h-HDAC12 complex

Organism: Homo sapiens

Subunits:
Histone deacetylase 2 (HDAC2, UniProt Q92769), EC 3.5.1.98. Forms transcriptional repressor complexes by associating with MAD, SIN3, YY1 and N-COR. Interacts in the late S-phase of DNA-replication with DNMT1 in the other transcriptional repressor complex composed of DNMT1, DMAP1, PCNA, CAF1. Deacetylates TSHZ3 and regulates its transcriptional repressor activity
SWI/SNF-related matrix-associated actin-dependent regulator of chromatin subfamily A member 5 (SMARCA5, UniProt O60264), EC 3.6.4.-. Helicase that possesses intrinsic ATP-dependent nucleosome-remodeling activity. Complexes containing SMARCA5 are capable of forming ordered nucleosome arrays on chromatin; this may require intact histone H4 tails. Also required for replication of pericentric heterochromatin in S-phase specifically in conjunction with BAZ1A. Probably plays a role in repression of polI dependent transcription of the rDNA locus, through the recruitment of the SIN3/HDAC1 corepressor complex to the rDNA promoter. Essential component of the WICH complex, a chromatin remodeling complex that mobilizes nucleosomes and reconfigures irregular chromatin to a regular nucleosomal array structure. The WICH complex regulates the transcription of various genes, has a role in RNA polymerase I and RNA polymerase III transcription, mediates the histone H2AX phosphorylation at 'Tyr-142', and is involved in the maintenance of chromatin structures during DNA replication processes. Essential component of the NoRC (nucleolar remodeling complex) complex, a complex that mediates silencing of a fraction of rDNA by recruiting histone-modifying enzymes and DNA methyltransferases, leading to heterochromatin formation and transcriptional silencing.